Dithiothreitol
Bos taurus, Comparative Toxicogenomics Database, MeSH D004229

Dithiothreitol results in increased expression of protein:
- HSPA5, TP53 (PMID 31339623)

Dithiothreitol results in increased activity of protein:
- ALAD (PMID 22760988)

Interactions in context:
- Dithiothreitol inhibits the reaction [Cadmium Chloride results in decreased activity of ALAD protein] (PMID 22760988)
- Dithiothreitol inhibits the reaction [Nitrites results in increased nitrosation of ALB protein] (PMID 11796706)
- Dithiothreitol inhibits the reaction [15-deoxy-delta(12,14)-prostaglandin J2 inhibits the reaction [IL6 protein results in increased phosphorylation of STAT3 protein]] (PMID 16413037)
- Dithiothreitol inhibits the reaction [monomethylarsonous acid results in increased phosphorylation of NOS3 protein] (PMID 17619801)
- 9-deaza-9-(3-thienylmethyl)guanine inhibits the reaction [[PNP protein co-treated with Dithiothreitol co-treated with Inosine] results in increased reduction of arsenic acid] (PMID 12388830)
- Acyclovir inhibits the reaction [[PNP protein co-treated with Dithiothreitol co-treated with Inosine] results in increased reduction of arsenic acid] (PMID 12388830)
- forodesine inhibits the reaction [[PNP protein co-treated with Dithiothreitol co-treated with Inosine] results in increased reduction of arsenic acid] (PMID 12388830)
- Guanine inhibits the reaction [[PNP protein co-treated with Dithiothreitol co-treated with Inosine] results in increased reduction of arsenic acid] (PMID 12388830)
- Hypoxanthine inhibits the reaction [[PNP protein co-treated with Dithiothreitol co-treated with Inosine] results in increased reduction of arsenic acid] (PMID 12388830)
- Mersalyl inhibits the reaction [[PNP protein co-treated with Dithiothreitol co-treated with Inosine] results in increased reduction of arsenic acid] (PMID 12388830)
- p-Chloromercuribenzoic Acid inhibits the reaction [[PNP protein co-treated with Dithiothreitol co-treated with Inosine] results in increased reduction of arsenic acid] (PMID 12388830)
- Phosphates inhibits the reaction [[PNP protein co-treated with Dithiothreitol co-treated with Inosine] results in increased reduction of arsenic acid] (PMID 12388830)
- [PNP protein co-treated with Dithiothreitol co-treated with Guanosine] results in increased chemical synthesis of Arsenites (PMID 12388830)
- [PNP protein co-treated with Dithiothreitol co-treated with Guanosine] results in increased reduction of arsenic acid (PMID 12388830)
- [PNP protein co-treated with Dithiothreitol co-treated with Inosine] results in increased chemical synthesis of Arsenites (PMID 12388830)
- [PNP protein co-treated with Dithiothreitol co-treated with Inosine] results in increased reduction of arsenic acid (PMID 12388830)
- [PNP protein co-treated with Dithiothreitol] results in increased reduction of sodium arsenate analog (PMID 19474219)

Effects on cell and tissue processes:
- Dithiothreitol results in increased apoptotic process, in Granulosa Cells, Cells, Cultured (PMID 37004947)
- Dithiothreitol results in increased necrotic cell death, in Granulosa Cells, Cells, Cultured (PMID 37004947)
